Reaction: PMF [side 1] + L-leucine [side 1] + L-arginine [side 2] = PMF [side 2] + L-leucine [side 2] + L-arginine [side 1]
Mass and charge balanced. Transport between compartments.

The same reaction in each source database:
- BiGG: H+ [cytosol] + L-Leucine [cytosol] + L-Arginine [extracellular] = L-Arginine [cytosol] + H+ [extracellular] + L-Leucine [extracellular]
- VMH: h [extracellular] + L-arginine [cytosol] + L-leucine [extracellular] => h [cytosol] + L-arginine [extracellular] + L-leucine [cytosol]

Names: Transport of Leucine by y+LAT1 or y+LAT2 with co-transporter of h in small intestine and kidney

Source identifiers: BiGG LEUyLAThtc, VMH LEUyLAThtc
MetaNetX MNXR101059
